# RAI1 (retinoic acid induced 1)

Organism: Homo sapiens
Source: OmniPath curated transcription factor targets

Targets, with the resources that list them (1):
- CLOCK (clock circadian regulator): SIGNOR; PMID 22578325
